KRT34 (keratin 34)
Signalling relations curated in SPIKE. Organism: Homo sapiens.

Interacts with: YWHAG (Y2H) [PMID 17145710]; DLG3 (Y2H) [PMID 17145710, 17353931]; PLEKHB2 (Y2H) [PMID 17145710, 17353931]